# Promegestone (INN)
KEGG drug D08431
Also called: Surgestone (TN)

[Properties]
Formula: C22H30O2
Exact mass: 326.2246
Mol weight: 326.47

[Efficacy]
Ovulation inducing agent, Progesterone receptor agonist

[Targets]
NR3C3 (PGR)

[Pathways of the targets]
Oocyte meiosis (hsa04114)
Progesterone-mediated oocyte maturation (hsa04914)
Estrogen signaling pathway (hsa04915)

[Interactions]
Drug interaction

[Class]
Hormonal agent
DG02004  Progesterone
DG01666  Progesterone receptor agonist

[Classification]
Anatomical Therapeutic Chemical (ATC) classification > G GENITO URINARY SYSTEM AND SEX HORMONES > G03 SEX HORMONES AND MODULATORS OF THE GENITAL SYSTEM > G03D PROGESTOGENS > G03DB Pregnadien derivatives > G03DB07 Promegestone
Drug groups > Hormonal agent > DG02004  Progesterone
Drug groups > Hormonal agent > DG01666  Progesterone receptor agonist
Target-based classification of drugs > Nuclear receptors > Estrogen like receptors > 3-Ketosteroid receptor > NR3C3 (PGR)

[Comment]
Progestin, pregnadiene derivative
Same as: C14208
ATC code: G03DB07

[Cross-references]
CAS: 34184-77-5
PubChem: 96025117
ChEBI: 73390
LigandBox: D08431
J-GLOBAL: J17.778D
